Pyridoxine
Homo sapiens, Comparative Toxicogenomics Database, MeSH D011736

Pyridoxine results in increased expression of mRNA:
- BAX, CASP8 (PMID 28716455)
- PPARGC1A (PMID 23056435)

Interactions in context:
- Pyridoxine affects the expression of and affects the activity of SHMT1 protein (PMID 17482557)

Effects on cell and tissue processes:
- Pyridoxal Phosphate inhibits the reaction [Pyridoxine results in increased cell death], in Neurons, Cell Line, Tumor (PMID 28716455)
- Pyridoxine results in increased cell death, in Neurons, Cell Line, Tumor (PMID 28716455)
- [aristolochic acid I affects cellular metabolic process] which results in increased abundance of Pyridoxine, in Kidney, Cell Line (PMID 33212167)
- Pyridoxine results in decreased L-alanine:2-oxoglutarate aminotransferase activity, in Neurons, Cell Line, Tumor (PMID 28716455)
- [bisphenol F affects metabolic process] which affects the abundance of Pyridoxine, in Colon (PMID 34774955)
- Pyridoxine results in decreased tyrosine decarboxylase activity, in Neurons, Cell Line, Tumor (PMID 28716455)
- [bisphenol AF affects vitamin B6 metabolic process] which results in decreased abundance of Pyridoxine, in Hep G2 Cells (PMID 37094511)
